Ortholog: tumor necrosis factor ligand superfamily member 8
KEGG ortholog K05471
Symbol: TNFSF8, CD153

Pathways
- Cytokine-cytokine receptor interaction (map04060)

Functional classification
- KEGG Orthology (KO) > Brite Hierarchies > Protein families: signaling and cellular processes > Cytokines and growth factors
- KEGG Orthology (KO) > Brite Hierarchies > Protein families: signaling and cellular processes > CD molecules
- Cytokines and growth factors > Cytokines > Tumor necrosis fators
- CD molecules > Proteins

Genes in model organisms
- Homo sapiens (human): TNFSF8
- Mus musculus (house mouse): Tnfsf8
- Rattus norvegicus (rat): Tnfsf8

Cross-references
- GO: 0005164

References
- Smith CA et al. CD30 antigen, a marker for Hodgkin's lymphoma, is a receptor whose ligand defines an emerging family of cytokines with homology to TNF. Cell 73:1349-60 (1993) PMID:8391931
